A KEGG ortholog group

## Functional classification
* KEGG Orthology (KO) > Brite Hierarchies > Protein families: genetic information processing > Ribosome biogenesis
* Enzymes > 5. Isomerases > 5.2  cis-trans-Isomerases > 5.2.1  cis-trans Isomerases (only sub-subclass identified to date) > 5.2.1.8  peptidylprolyl isomerase
* Ribosome biogenesis > Eukaryotic type > Pre-60S particles > Other pre-60S particles

Name of this ortholog: FK506-binding nuclear protein
KEGG ortholog K14826
Symbol: FPR3_4
EC: 5.2.1.8

## Genes in model organisms
* Drosophila melanogaster (fruit fly): Fkbp39
* Saccharomyces cerevisiae (budding yeast): FPR4, FPR3
* Arabidopsis thaliana (thale cress): AT3G12340, FKBP53
* Schizosaccharomyces pombe (fission yeast): ani1, ani2
* Oryza sativa japonica (Japanese rice): 4335968, 4346641

## Cross-references
* GO: 0003755

## References
* Bassler J et al. The AAA-ATPase Rea1 drives removal of biogenesis factors during multiple stages of 60S ribosome assembly. Mol Cell 38:712-21 (2010) doi:10.1016/j.molcel.2010.05.024
* Li H and Luan S. AtFKBP53 is a histone chaperone required for repression of ribosomal RNA gene expression in Arabidopsis. Cell Res 20:357-66 (2010) doi:10.1038/cr.2010.22
